Pathway figure: Mapping of differential metabolites onto central carbon metabolic pathways in rice grains under N2-MAS and CS
Paper: Study on the Changes of Antioxidant System and Respiratory Metabolism in Rice Grains Under Nitrogen-Modified Atmosphere Storage from the Targeted Metabolomics Perspective. Ming Chen, et al. Foods. 2025 Nov;14(21). PMC12610211, F5

Caption: Mapping of differential metabolites onto central carbon metabolic pathways in rice grains under N2-MAS and CS. Metabolites increased or decreased in N2-MAS relative to CS are highlighted in red and blue, respectively. N2-MAS, nitrogen-modified atmosphere storage; CS, conventional storage. Abbreviations: Glucose-6P, glucose 6-phosphate; fructose-6P, fructose 6-phosphate; fructose-1,6-biP, fructose 1,6-bisphosphate; GA3P, glyceraldehyde-3phosphate; DHAP, dihydroxyacetone phosphate; 6PGL, 6-phosphogluconolactone; 6PG, 6-phosphogluconic acid; Ru5P, ribulose-5-phosphate; Xu5P, xylulose-5-phosphate; R5P, ribose-5-phosphate; S7P, sedoheptulose-7-phosphate; E4P, erythrose-4-phosphate; ADPG, adenosine diphosphate glucose; UDPG, uridine diphosphate glucose; ETF, electron transfer flavoprotein; ETFQO, electron transfer flavoprotein-Quinone Oxidoreductase; UQ, ubiquinone; complex I–V, mitochondrial electron transport chain complex
